Automatic matches of the figure's words to Homo sapiens gene names (unchecked): S1PR1, S1PR2, S1PR3, S1PR4, S1PR5

Caption: How S1P works. S1P can not only act as a second messenger in the cell to activate downstream signaling pathways but it can also be secreted outside the cell, serving as a ligand to bind to the S1P receptor on the cell membrane and affect a variety of signaling pathways
Paper: The sphingosine‐1‐phosphate signaling pathway (sphingosine‐1‐phosphate and its receptor, sphingosine kinase) and epilepsy. Lin Wang, et al. Epilepsia Open. 2025 Feb;10(1). PMC11803289, F2
Pathway figure: How S1P works
